PrpR regulon
Marinobacter sp. ELB17, RegPrecise 3

Biological process: Methylcitrate utilization
Effector: 2-methylcitrate
Regulator family: GntR/Others
Regulator locus tag: MELB17_14501
Regulog: PrpR - Oceanospirillales/Alteromonadales
Regulator type: Transcription factor
Regulation mode: repressor
Size: 3 genes in 1 operons
Method: comparative genomics reconstruction; positions are relative to the first gene's start codon

Regulated operons:
- prpR-prpB-prpC. Sites: ATTGTTGACAAT at -65 (score 5.4); ATTGTTAACAAA at -14 (score 4.2). Genes: prpR (MELB17_14501): Propionate catabolism transcriptional regulator, GntR family; prpB (MELB17_14496): Methylisocitrate lyase (EC 4.1.3.30); prpC (MELB17_14491): 2-methylcitrate synthase (EC 2.3.3.5).
